ift80 (ZFIN:ZDB-GENE-041212-50)
GO-CAM causal activity model. Organism: Danio rerio.

Annotated activities:
- ift80 acts causally upstream of or within intracellular protein localization [mutant phenotype: PMID 20207966]
- ift80 acts causally upstream of or within cilium assembly [mutant phenotype: PMID 20207966]
- ift80 acts causally upstream of or within convergent extension [genetic interaction: PMID 20207966]
- ift80 has no recorded molecular function [no data found: GO_REF:0000015]
- ift80 acts causally upstream of or within retina morphogenesis in camera-type eye [mutant phenotype: PMID 20207966]